EC 1.20.99.1: arsenate reductase (donor) (BRENDA) (part 2 of 2)
Reaction: arsenite + acceptor = arsenate + reduced acceptor

Protein in Triticum sp.: studied in [Wang 2007]
Substrates and products in Triticum sp.: arsenate + reduced glutaredoxin -> arsenite + acceptor (yeast glutaredoxin ScGrx1p or Escherichia coli Grx2) [Wang 2007]
Activators (+) in Triticum sp.: arsenate (enzyme activity increases by 108% with arsenate exposure under P-deficient condition and by 130% under P-sufficient condition) [Wang 2007]; enzyme activity shows no significant response to P treatment [Wang 2007]
Source tissue in Triticum sp.: seedling [Wang 2007]

Protein in Alkalilimnicola ehrlichii: enzyme is expressed under chemolithoautotrophic conditions and exhibits both arsenite oxidase and arsenate reductase activity [Richey 2009]
Substrates and products in Alkalilimnicola ehrlichii: arsenate + benzyl viologen <=> arsenite + oxidized benzyl viologen [Richey 2009]; arsenate + methyl viologen <=> arsenite + oxidized methyl viologen [Richey 2009]; arsenite + oxidized 2,6-dichlorophenolindophenol -> arsenate + reduced 2,6-dichlorophenolindophenol [Richey 2009]; enzyme acts both as arsenite oxidase and arsenate reductase [Richey 2009]

Protein in Alkaliphilus oremlandii / Shewanella sp. / Shewanella sp. ANA-3: studied in [Richey 2009]
Substrates and products in Alkaliphilus oremlandii / Shewanella sp. / Shewanella sp. ANA-3: arsenate + benzyl viologen <=> arsenite + oxidized benzyl viologen [Richey 2009]; arsenate + methyl viologen <=> arsenite + oxidized methyl viologen [Richey 2009]; arsenite + oxidized 2,6-dichlorophenolindophenol -> arsenate + reduced 2,6-dichlorophenolindophenol [Richey 2009]; enzyme acts both as arsenite oxidase and arsenate reductase [Richey 2009]

Protein in Arthrobacter koreensis / Betaproteobacteria: isolated from arsenic contaminated soil. 30% of arsenic-resistant isolates are found to carry an arsenate reductase encoded by the arsC gene, suggesting that the arsC gene may be diverse in these isolates or that these isolates have other arsenic-resistant mechanisms rather than containing arsC [Jareonmit 2010]
Names used in Arthrobacter koreensis / Betaproteobacteria: ArsC [Jareonmit 2010]; arsenate reductase [Jareonmit 2010]

Protein in uncultured bacterium: studied in [Mirza 2017]
Natural substrates and products in uncultured bacterium: arsenite + acceptor -> arsenate + reduced acceptor [Mirza 2017]
Names used in uncultured bacterium: ArrA [Mirza 2017]

Protein in Acinetobacter sp. / Citrobacter sp. / Enterobacter cloacae / Enterobacter sp. / Hafnia alvei / Klebsiella pneumoniae / Klebsiella sp. / Salmonella sp. / Serratia sp. / Shigella flexneri / Shigella sp. / Yersinia sp. / Yokenella regensburgei: studied in [Chaturvedi 2014]
Natural substrates and products in Acinetobacter sp. / Citrobacter sp. / Enterobacter cloacae / Enterobacter sp. / Hafnia alvei / Klebsiella pneumoniae / Klebsiella sp. / Salmonella sp. / Serratia sp. / Shigella flexneri / Shigella sp. / Yersinia sp. / Yokenella regensburgei: arsenite + acceptor -> arsenate + reduced acceptor [Chaturvedi 2014]
Names used in Acinetobacter sp. / Citrobacter sp. / Enterobacter cloacae / Enterobacter sp. / Hafnia alvei / Klebsiella pneumoniae / Klebsiella sp. / Salmonella sp. / Serratia sp. / Shigella flexneri / Shigella sp. / Yersinia sp. / Yokenella regensburgei: ArsC [Chaturvedi 2014]

Protein in Escherichia coli R773: studied in [Kumari 2016]
Natural substrates and products in Escherichia coli R773: arsenite + acceptor -> arsenate + reduced acceptor [Kumari 2016]

References:
[Wang 2007] Wang, L.; Meng, X.; Guo, B.; Duan, G. Reduction of arsenic oxidative toxicity by phosphate is not related to arsenate reductase activity in wheat plants (2007), J. Plant Nutr., 30, 2105-2117.
[Richey 2009] Richey, C.; Chovanec, P.; Hoeft, S.E.; Oremland, R.S.; Basu, P.; Stolz, J.F. Respiratory arsenate reductase as a bidirectional enzyme (2009), Biochem. Biophys. Res. Commun., 382, 298-302.
[Jareonmit 2010] Jareonmit, P.; Sajjaphan, K.; Sadowsky, M.J. Structure and diversity of arsenic resistant bacteria in an old tin mine area of Thailand (2010), J. Microbiol. Biotechnol., 20, 169-178.
[Mirza 2017] Mirza, B.S.; Sorensen, D.L.; Dupont, R.R.; McLean, J.E. New arsenate reductase gene (arrA) PCR primers for diversity assessment and quantification in environmental samples (2017), Appl. Environ. Microbiol., 83, e02725-16 .
[Kumari 2016] Kumari, N.; Jagadevan, S. Genetic identification of arsenate reductase and arsenite oxidase in redox transformations carried out by arsenic metabolising prokaryotes - A comprehensive review (2016), Chemosphere, 163, 400-412 .
[Chaturvedi 2014] Chaturvedi, N.; Pandey, P.N. Phylogenetic analysis of gammaproteobacterial arsenate reductase proteins specific to Enterobacteriaceae family, signifying arsenic toxicity (2014), Interdiscip. Sci., 6, 57-62 .